Caption: Outline of isoquinoline alkaloid biosynthesis pathway. The cDNAs of the enzymes shown in red were first cloned and/or characterized in Sato’s laboratory, and those in blue were cloned as described in the literature, from cultured Coptis japonica (Cj) and California poppy (Eschscholzia californica: Es). Genes of the following enzymes have been also cloned from Papaver somniferum by other several groups;) TYDC, CYP719B1, SalR (salutaridine reductase), SalAT (salutaridinol 7-O-acetyltransferase), T6ODM (thebaine 6-O-demethylase), CODM (codeinone O-demethylase) and COR (codeinone reductase).
Paper: Microbial production of isoquinoline alkaloids as plant secondary metabolites based on metabolic engineering research. Fumihiko SATO, et al. Proc Jpn Acad Ser B Phys Biol Sci. 2013 May 10;89(5):165-182. PMC3722365, F1
Pathway figure: Microbial production of isoquinoline alkaloids as plant secondary metabolites based on metabolic engineering research
